2-methoxy-1,4-naphthoquinone
Rattus norvegicus, Comparative Toxicogenomics Database, MeSH C096118

2-methoxy-1,4-naphthoquinone results in increased activity of protein:
- Nqo1 (PMID 17265417)
